Automatic matches of the figure's words to Homo sapiens gene names (unchecked): CAD, COMT, F3

Caption: Accumulation profiles of the metabolites involved in phenylpropanoid biosynthesis. (a) Schematic representation of phenylpropanoid biosynthesis pathway. The metabolites detected in this study are marked with colors. (b) Heatmap of the 15 detected metabolites involved in phenylpropanoid biosynthesis from 174 samples
Paper: Temporal-Resolution Dynamics of Polyphenolic During the Pepper Graft Healing. Feng Zhang, et al. Plants (Basel). 2025 Sep;14(17). PMC12430533, F4
Pathway figure: Accumulation profiles of the metabolites involved in phenylpropanoid biosynthesis
